MNXR101131: Exchange reaction for lysophosphatidylcholine

Reaction: Lysophosphatidylcholine [side 1] = Lysophosphatidylcholine [side 2]
Mass and charge balanced. Transport between compartments.

The same reaction in each source database:
- BiGG EX_lpchol_cho_e (Exchange reaction for lysophosphatidylcholine): Lysophosphatidylcholine [model boundary] = Lysophosphatidylcholine [extracellular]
- BiGG LPCHOLt_cho (Lysophosphatidylcholine transport): Lysophosphatidylcholine [cytosol] = Lysophosphatidylcholine [extracellular]
